# Deleted entry
EC 1.14.13.42
Class: Oxidoreductases > Acting on paired donors, with incorporation or reduction of molecular oxygen > With NADH or NADPH as one donor, and incorporation of one atom of oxygen into the other donor

Comment:
- Deleted entry: hydroxyphenylacetonitrile 2-monooxygenase. The activity is covered by EC 1.14.13.68, 4-hydroxyphenylacetaldehyde oxime monooxygenase, that performs the two consecutive reactions in the conversion of (Z)-4-hydroxyphenylacetaldehyde oxime to (S)-4-hydroxymandelonitrile

History:
- EC 1.14.13.42 created 1992, deleted 2011
